Possible Homo sapiens genes, matched automatically to the figure's text: HMGA1, BAX, HIF1A-AS2, EZH2, NOTCH1, STAT3

Caption: Regulatory network of HMGA1 in the haematopoietic system and urinary system. Haematopoietic system: HMGA1 mediates the imbalance of interleukin expression, resulting in B cell lymphoma. The Notch 1 signalling pathway associated with leukaemia activates HMGA1 to regulate cell proliferation. Bladder cancer: HIF1A-AS2 upregulates HMGA1 expression to inhibit apoptosis. MiR-26a targeting HMGA1 leads to cell cycle arrest. After HMAGA1 is inhibited by Let-7i and miR-15a-5p, the proliferation and migration of bladder cancer cells are also weakened. Renal cell carcinoma: HMGA1 promotes migration and metastasis by inducing anoikis and EMT.
Paper: High Mobility Group A1 (HMGA1): Structure, Biological Function, and Therapeutic Potential. Lu Wang, et al. Int J Biol Sci. 2022;18(11):4414-4431. PMC9295051, F4
Pathway figure: High Mobility Group A1 (HMGA1): Structure, Biological Function, and Therapeutic Potential
